Organism: Alkaliphilus metalliredigens (strain QYMF)

Sub-pathway: N-acetyl-alpha-D-glucosamine 1-phosphate from alpha-D-glucosamine 6-phosphate (route II)
Step 2 of 2: Bifunctional protein GlmU, gene glmU (Amet_0156), UniProt A6TJM5, EC 2.7.7.23, 2.3.1.157
  alpha-D-glucosamine 1-phosphate + acetyl-CoA = N-acetyl-alpha-D-glucosamine 1-phosphate + CoA + H(+) [RHEA:13725]
  N-acetyl-alpha-D-glucosamine 1-phosphate + UTP + H(+) = UDP-N-acetyl-alpha-D-glucosamine + diphosphate [RHEA:13509]
  Cofactors: Mg(2+)
  Location: Cytoplasm
  Evidence for the pathway: by sequence model

Sub-pathway: UDP-N-acetyl-alpha-D-glucosamine from N-acetyl-alpha-D-glucosamine 1-phosphate
Step 1 of 1: Bifunctional protein GlmU, gene glmU (Amet_0156), UniProt A6TJM5, EC 2.7.7.23, 2.3.1.157
  alpha-D-glucosamine 1-phosphate + acetyl-CoA = N-acetyl-alpha-D-glucosamine 1-phosphate + CoA + H(+) [RHEA:13725]
  N-acetyl-alpha-D-glucosamine 1-phosphate + UTP + H(+) = UDP-N-acetyl-alpha-D-glucosamine + diphosphate [RHEA:13509]
  Cofactors: Mg(2+)
  Location: Cytoplasm
  Function: Catalyzes the last two sequential reactions in the de novo biosynthetic pathway for UDP-N-acetylglucosamine (UDP-GlcNAc). The C-terminal domain catalyzes the transfer of acetyl group from acetyl coenzyme A to glucosamine-1-phosphate (GlcN-1-P) to produce N-acetylglucosamine-1-phosphate (GlcNAc-1-P), which is converted into UDP-GlcNAc by the transfer of uridine 5-monophosphate (from uridine 5-triphosphate), a reaction catalyzed by the N-terminal domain.
  Evidence for the pathway: by sequence model

Pathway: UDP-N-acetyl-alpha-D-glucosamine biosynthesis (nucleotide-sugar biosynthesis) in Alkaliphilus metalliredigens (strain QYMF).
